Pathway figure: Secreted Frizzled-related proteins (sFrps)
Paper: Wnt/β-catenin signaling in heart regeneration. Gunes Ozhan, et al. Cell Regen (Lond). 2015;4(1):3. PMC4495933, F3
Automatic matches of the figure's words to Homo sapiens gene names (unchecked): WNT3A, SFRP2, BMP1
Automatic matches of the figure's words to Mus musculus gene names (unchecked): Wnt3a, Sfrp2, Bmp1

Caption: Wnt-dependent and Wnt-independent roles of secreted Frizzled-related proteins (sFrps). sFrp-2 can block hypoxia-induced CM apoptosis by activating a Wnt/β-catenin pathway. On the other hand, sFrp-2 can induce collagen deposition and fibrosis via enhancing Bmp1 function, which occurs through a Wnt-independent pathway
